A biochemical reaction

Equation:
trans-2,3-Dihydroxycinnamate + Oxygen <=> 2-Hydroxy-6-ketononatrienedioate

Compounds:
Oxygen (C00007, O2)
trans-2,3-Dihydroxycinnamate (C12623, C9H8O4)
2-Hydroxy-6-ketononatrienedioate (C12624, C9H8O6)

Substrate-product pairs:
trans-2,3-Dihydroxycinnamate / 2-Hydroxy-6-ketononatrienedioate (RC01364)

Pathways:
Phenylalanine metabolism (map00360)
Metabolic pathways (map01100)
Microbial metabolism in diverse environments (map01120)
Degradation of aromatic compounds (map01220)

Modules:
Trans-cinnamate degradation, trans-cinnamate => acetyl-CoA (M00545)

The reaction described above: (2E)-3-(2,3-dihydroxyphenyl)prop-2-enoate:oxygen 1,2-oxidoreductase (decyclizing)
KEGG reaction R06788

Enzymes:
3-carboxyethylcatechol 2,3-dioxygenase (EC 1.13.11.16)

Orthologs:
2,3-dihydroxyphenylpropionate 1,2-dioxygenase (mhpB, K05713): E. coli mhpB

Cross-references:
RHEA: 25057
